EC 1.14.99.50: gamma-glutamyl hercynylcysteine S-oxide synthase

Class: Oxidoreductases (EC 1.-.-.-) > Acting on paired donors, with incorporation or reduction of molecular oxygen. The oxygen incorporated need not be derived from O2 (EC 1.14.-.-) > Miscellaneous (EC 1.14.99.-)
Reaction catalysed:
- gamma-L-glutamyl-L-cysteine + hercynine + O2 = gamma-L-glutamyl-hercynylcysteine S-oxide + H2O
Rhea reactions: gamma-L-glutamyl-L-cysteine + hercynine + O2 = gamma-L-glutamyl-hercynylcysteine S-oxide + H2O (RHEA:42672)
Comments:
- The enzyme, found in bacteria, is specific for both hercynine and gamma-L-glutamyl-L-cysteine.
- It is part of the biosynthesis pathway of ergothioneine.
Cofactors recorded on its proteins: Fe(2+) (4)
Pathways recorded on its proteins:
- Amino-acid biosynthesis; ergothioneine biosynthesis (4)

Swiss-Prot proteins (4 in 4 organisms):
- Mycobacterium tuberculosis (strain ATCC 25618 / H37Rv): egtB (O69671)
- Mycobacterium tuberculosis (strain CDC 1551 / Oshkosh): egtB (Q7D513)
- Mycolicibacterium smegmatis (strain ATCC 700084 / mc(2)155) (Mycobacterium smegmatis): egtB (A0R5N0)
- Mycolicibacterium thermoresistibile (strain ATCC 19527 / DSM 44167 / CIP 105390 / JCM 6362 / NCTC 10409 / 316) (Mycobacterium thermoresistibile): egtB (G7CFI3)
